Hsp72 regulates oxidative stress-induced HMGB1 cytoplasmic translocation and release
High-Mobility Group Box 1, Oxidative Stress, and Disease. Daolin Tang, et al. Antioxid Redox Signal. 2011 Apr 1;14(7):1315-1335. PMC3048826, FIG. 8

Hsp72 regulates oxidative stress-induced HMGB1 cytoplasmic translocation and release. Upon stimulation with oxidative stress (i.e., H2O2), mitogen-activated protein kinase (MAPK) signal pathways are activated to trigger potential acetylation of HMGB1. On the other hand, oxidative stress also induces nuclear translocation of Hsp72, which directly or indirectly interacts with various nuclear proteins (such as HMGB1 and histone deacetylase-1 [HDAC1]) within the nucleus. The Hsp72-facilitated potential recruitment of HDAC1 to HMGB1 may consequently prevent HMGB1 acetylation, cytoplasmic translocation, and subsequent release via the secretory lysosome pathway. Hsp70 inhibits apoptosis downstream of cytochrome c release and with LAMP-2A drives chaperone-mediated autophagy. (For interpretation of the references to color in this figure legend, the reader is referred to the web version of this article at www.liebertonline.com/ars).

Text mining of the figure suggests these Homo sapiens genes: LAMP2, HMGB1, HDAC1
